ulaABCDEF
Escherichia coli K-12 MG1655, RegulonDB 14.5

Location: 4419980-4424386, forward strand
Promoter sequences: the transcription start is the capital letter

Genes in order:
1. ulaA (b4193): L-ascorbate specific PTS enzyme IIC component
2. ulaB (b4194): L-ascorbate specific PTS enzyme IIB component
3. ulaC (b4195): L-ascorbate specific PTS enzyme IIA component
4. ulaD (b4196): 3-keto-L-gulonate-6-phosphate decarboxylase UlaD
5. ulaE (b4197): L-ribulose-5-phosphate 3-epimerase UlaE
6. ulaF (b4198): L-ribulose-5-phosphate 4-epimerase UlaF

Transcription units:
- ulaA, ulaB, ulaC, ulaD, ulaE, ulaF, from promoter ulaAp (sigma70), start -53 from ulaA, sequence gcgtcacatttaatcataaataatcttgttgtgattacttttgaaaattagagtgagtgcAcaacattccgggtgtgtgga; activated by CRP-cyclic-AMP; repressed by IHF, UlaR. Weak evidence, PMID 11741871, 12374842.
